Organism: Homo sapiens
Source: Ramilowski location, location

Members (268):
ABI1, ACHE, ADGRL1, AGRN, ANK2, ANK3, ANKS1B, ARC, ARFGEF2, ARHGAP32, ATAD1, ATCAY, BRSK1, BSN, CABP1, CACNG5, CACNG8, CADM1, CADM2, CADPS, CADPS2, CAMK2A, CAMK2N1, CBLN1, CBLN3, CBLN4, CDK16, CDK5, CHRM1, CHRM2, CHRM3, CHRM4, CHRM5, CHRNA1, CHRNA10, CHRNA2, CHRNA3, CHRNA4, CHRNA5, CHRNA6, CHRNA7, CHRNA9, CHRNB1, CHRNB2, CHRNB3, CHRNB4, CHRND, CHRNE, CHRNG, CLSTN1
CNIH2, CNIH3, COLQ, CPEB1, CPLX3, CPLX4, CPT1C, CRIPT, CTBP2, CYFIP1, CYFIP2, DACT1, DAG1, DBNL, DENND1A, DISC1, DLG1, DLG2, DLG4, DLGAP1, DLGAP2, DLGAP3, DMD, DNAJA3, DNM2, DNMBP, DOC2A, DOK7, DTNA, DTNBP1, EGFLAM, ENAH, EPHA4, ERC2, FAIM2, FARP1, FBXO45, FRRS1L, GABBR1, GABBR2, GABRA1, GABRA2, GABRA3, GABRA4, GABRA5, GABRA6, GABRB1, GABRB2, GABRB3, GABRD
GABRE, GABRG1, GABRG2, GABRG3, GABRP, GABRQ, GABRR1, GABRR2, GABRR3, GAD2, GAP43, GLRA1, GLRA2, GLRA3, GLRB, GOPC, GPHN, GRIA1, GRIA2, GRIA3, GRIA4, GRID1, GRID2, GRID2IP, GRIK1, GRIK2, GRIK3, GRIK4, GRIK5, GRIN1, GRIN2A, GRIN2B, GRIN2C, GRIN2D, GRIN3A, GRIN3B, GRIP1, GSG1L, HCRT, HOMER1, HOMER2, HOMER3, HTR3A, IGSF9, ITSN1, KCTD12, KCTD16, KCTD8, KLHL17, LGI1
LGI3, LIN7A, LIN7B, LIN7C, LRFN1, LRFN2, LRFN3, LRRC4, LRRC4B, LRRC4C, LRRC7, LRRTM1, LRRTM2, LRRTM3, LRRTM4, LZTS1, MAGI2, MAP1B, MINK1, MPDZ, MPST, MUSK, NCS1, NETO1, NLGN1, NLGN2, NLGN3, NLGN4X, NLGN4Y, NRN1, NRXN1, NSMF, OLFM1, OLFM2, OLFM3, OPHN1, PACSIN1, PCDH8, PCLO, PDLIM5, PHACTR1, PI4K2A, PICK1, PJA2, PPP1R9A, PPP1R9B, PRIMA1, PRKCG, PRR7, PRRT1
PRRT2, PSD3, RAPSN, RASGRP2, RGS14, RIMBP2, RIMS1, RIMS2, RIMS3, RIMS4, RPH3A, RPS6KB1, RUSC1, SAMD4A, SARM1, SEMA4C, SEPTIN11, SEPTIN3, SH3KBP1, SHANK1, SHANK2, SHANK3, SHC4, SHISA9, SIPA1L1, SLC17A6, SLC17A7, SLC17A8, SLC30A3, SNAP23, SNAP25, SNAP29, SNAPIN, SNCA, SNPH, SRCIN1, SRGAP2, SSPN, STX1A, STXBP5, SYN1, SYN2, SYNDIG1, SYNGR1, SYNGR3, SYNPO, SYNPR, SYP, SYT11, TAMALIN
TANC1, TENM2, TLN2, TRIM9, TRPV1, TULP1, UNC13A, UNC13B, UNC13C, UTRN, VAMP1, VAMP2, VAMP3, VAMP7, VWC2, VWC2L, ZC4H2, ZNRF2

Category: synapse